Organism: Homo sapiens

Regulation collected from pathway and interaction resources:
1. CSNK2A2 (Casein kinase II subunit alpha') acts on [this gene product] [HPRD, PhosphoPoint, SPIKE; PMID 11557039, 16189514]
2. ARNT+HIF1A complex acts on [this gene product] [SPIKE; PMID 15620698]
3. CSNK2A1 (Casein kinase II subunit alpha) acts on [this gene product] [BioGRID, HPRD, PhosphoPoint, SPIKE; PMID 11557039]
4. ERBB2 (Receptor tyrosine-protein kinase erbB-2) acts on [this gene product] [BioGRID, HPRD, PhosphoPoint; PMID 8617772]
5. HDAC6 (Protein deacetylase HDAC6) activates [this gene product] [SPIKE; PMID 19158084]
6. HSF1 (Heat shock factor protein 1) activates [this gene product] [SPIKE; PMID 9869631]
7. Signalling regulators without a cited paper, each activates [this gene product]: CEBPB, STAT3 [Wang]
8. Signalling regulators without a cited paper, each acts on [this gene product]: MAP3K7 [PhosphoSite]
9. HIF1A (Hypoxia-inducible factor 1-alpha) induces transcription of [this gene product] [ARACNe-GTEx, DoRothEA-A, ExTRI, HTRIdb, PAZAR, TFactS, TFe, DoRothEA confidence A; PMID 15620698, 19828020]
10. ARNT (Aryl hydrocarbon receptor nuclear translocator) regulates transcription of [this gene product] [PAZAR; PMID 15620698]
11. ATF6 (Cyclic AMP-dependent transcription factor ATF-6 alpha) induces transcription of [this gene product] [ARACNe-GTEx, TFactS, DoRothEA confidence A; PMID 9837962]
12. FOXP3 (Forkhead box protein P3) regulates transcription of [this gene product] [HTRIdb; PMID 20554955]
13. hsa-miR-223-3p targets the mRNA of [this gene product] [miRTarBase; PMID 23208072, 25880332]
14. hsa-miR-15a-5p targets the mRNA of [this gene product] [miRecords; PMID 18362358]
15. hsa-miR-16 targets the mRNA of [this gene product] [miRecords; PMID 18362358]
16. Phosphorylation at Ser347 by CSNK1A1 [PhosphoSite]
17. Phosphorylation at Thr669 by MAP3K7 [PhosphoSite]
18. Phosphorylation at Ser674 by MAP3K7 [PhosphoSite]
19. Phosphorylation at Thr675 by MAP3K7 [PhosphoSite]
20. Binding partners, no direction known: BIRC2 [HINT, Lit-BM-17; PMID 18239673, 25361076]; FANCC [HINT, HPRD, Lit-BM-17, MPPI, SPIKE; PMID 14499622, 9596688, 16189514]; [this gene product] [HINT, HPRD, NetPath; PMID 12167617, 36938943, 15640154]; HSPA9 [HPRD, SPIKE; PMID 12470827, 16189514]; MAPK6 [SPIKE; PMID 20936779]; MDM2 [HINT, Lit-BM-17; PMID 20195357, 25637791]; OS9 [HINT, Lit-BM-17; PMID 21559462, 22119785, 24899641, 26496610, 33961781, 18264092, 23097496]; SUGT1 [InnateDB, Wang; PMID 16501598, 17466273]

Intercellular roles and location: extracellular, intracellular, receptor
NetPath pathways: Androgen receptor (AR)

Target: HSP90B1
Identifier: P14625
Protein name: Endoplasmin